DEFA3: innate immunity interactions
Curated in InnateDB. Organism: Homo sapiens.

- LMNA interacts with DEFA3 (physical association; DEFA3 dna). chromatin immunoprecipitation assay, fibroblast of dermis, dermis, PMID 24782521